# Glycyl-tRNA synthetase 2 (GRS2, YPR081C, UniProt Q06817); also called Diadenosine tetraphosphate synthetase, AP-4-A synthetase, Glycine--tRNA ligase 2, GlyRS 2, GlyRS2

Organism: Saccharomyces cerevisiae S288C
EC: 6.1.1.14, 2.7.7.-
Location: Cytoplasm
General function: Involved in nucleotide binding
Specific function: Catalyzes the attachment of glycine to tRNA(Gly). Is also able produce diadenosine tetraphosphate (Ap4A), a universal pleiotropic signaling molecule needed for cell regulation pathways, by direct condensation of 2 ATPs

## Reactions
Adenosine triphosphate + Glycine + tRNA(Gly) => Adenosine monophosphate + Pyrophosphate + Gly-tRNA(Gly)

## Metabolites
Glycine; Adenosine monophosphate; Adenosine triphosphate; Pyrophosphate

## Gene Ontology
Component: cytoplasm; cell part; intracellular part
Function: nucleoside binding; purine nucleoside binding; glycine-tRNA ligase activity; adenyl nucleotide binding; adenyl ribonucleotide binding; ATP binding; ligase activity, forming carbon-oxygen bonds; ligase activity, forming aminoacyl-tRNA and related compounds; aminoacyl-tRNA ligase activity; catalytic activity; nucleotide binding; ligase activity; binding
Process: macromolecule biosynthetic process; cellular macromolecule biosynthetic process; translation; glycyl-tRNA aminoacylation; metabolic process; cellular macromolecule metabolic process; macromolecule metabolic process; RNA metabolic process; ncRNA metabolic process; tRNA metabolic process; biosynthetic process; tRNA aminoacylation; tRNA aminoacylation for protein translation

## References
PMID 9169875, PMID 10874035, PMID 14562095, PMID 14562106